LAG3 in immune suppression: LAG-3 is an inhibitory immune checkpoint receptor expressed on activated T cells
Myeloid Malignancies Beyond the Cell: Targeting the Tumour Microenvironment with Next-Generation Immunotherapies. Niloofar Amirian, et al. Cancers (Basel). 2026 Jun;18(11). PMC13257303, F4

The role of LAG3 in immune suppression: LAG-3 is an inhibitory immune checkpoint receptor expressed on activated T cells. It binds to MHC class II molecules expressed on antigen-presenting cells (APCs), such as dendritic cells and macrophages, as well as on leukaemic cells within the tumour microenvironment (TME). Ligand binding activates the KIEELE motif within the cytoplasmic domain of LAG-3 in T cells, initiating downstream inhibitory signalling pathways. This signalling reduces T cell receptor (TCR) activation, promotes the expression of exhaustion markers, and suppresses effector T cell proliferation and cytokine production. Therapeutic blockade of LAG-3 using monoclonal antibodies can disrupt this inhibitory interaction, restore T cell activation and enhance anti-tumour immune responses. TOX, thymocyte selection-associated high mobility group box protein; BATF, basic leucine zipper ATF-like transcription factor; PD-1, programmed cell death protein 1; TIM-3, T cell immunoglobulin and mucin-domain containing-3; CTLA-4, cytotoxic T-lymphocyte antigen 4

Automatic matches of the figure's words to Homo sapiens gene names (unchecked): CD4, LAG3, TOX, CD244, CD160
